L-tryptophan biosynthesis in Neisseria meningitidis serogroup C / serotype 2a (strain ATCC 700532 / DSM 15464 / FAM18)

Class: Amino-acid biosynthesis

Sub-pathway: L-tryptophan from chorismate
Step 1 of 5: Anthranilate synthase component 1, gene trpE (NMC1013), UniProt Q9S358, EC 4.1.3.27
  chorismate + L-glutamine = anthranilate + pyruvate + L-glutamate + H(+) [RHEA:21732]
  Cofactors: Mg(2+)
  Regulation: Feedback inhibited by tryptophan.
Step 2 of 5: Anthranilate phosphoribosyltransferase, gene trpD (NMC0948), UniProt A1KTN4, EC 2.4.2.18
  N-(5-phospho-beta-D-ribosyl)anthranilate + diphosphate = 5-phospho-alpha-D-ribose 1-diphosphate + anthranilate [RHEA:11768]
  Cofactors: Mg(2+)
  Evidence for the pathway: by sequence model
Step 3 of 5: N-(5'-phosphoribosyl)anthranilate isomerase, gene trpF (NMC0639), UniProt A1KSV1, EC 5.3.1.24
  N-(5-phospho-beta-D-ribosyl)anthranilate = 1-(2-carboxyphenylamino)-1-deoxy-D-ribulose 5-phosphate [RHEA:21540]
  Evidence for the pathway: by sequence model
Step 4 of 5: Indole-3-glycerol phosphate synthase, gene trpC (NMC0270), UniProt A1KRV4, EC 4.1.1.48
  1-(2-carboxyphenylamino)-1-deoxy-D-ribulose 5-phosphate + H(+) = (1S,2R)-1-C-(indol-3-yl)glycerol 3-phosphate + CO2 + H2O [RHEA:23476]
  Evidence for the pathway: by sequence model
Step 5 of 5: Tryptophan synthase beta chain, gene trpB (NMC0650), UniProt A1KSW2, EC 4.2.1.20
  (1S,2R)-1-C-(indol-3-yl)glycerol 3-phosphate + L-serine = D-glyceraldehyde 3-phosphate + L-tryptophan + H2O [RHEA:10532]
  Cofactors: pyridoxal 5'-phosphate
  Function: The beta subunit is responsible for the synthesis of L-tryptophan from indole and L-serine.
  Evidence for the pathway: by sequence model
